# 2,4-dinitroanisole hydrolase
KEGG reaction R11189

## Equation
2,4-Dinitroanisole + H2O <=> Methanol + 2,4-Dinitrophenol

## Compounds
* H2O (C00001, H2O)
* Methanol (C00132, CH4O)
* 2,4-Dinitrophenol (C02496, C6H4N2O5)
* 2,4-Dinitroanisole (C21159, C7H6N2O5)

## Substrate-product pairs
* Methanol / 2,4-Dinitroanisole (RC00233)
* 2,4-Dinitrophenol / 2,4-Dinitroanisole (RC00392)

## Enzymes
* 2,4-dinitroanisole O-demethylase (EC 3.3.2.14)

## Cross-references
* RHEA: 44639
